Reaction: H2O + IMP + 3-Pyridinealdehyde-NAD+ <-> H+ + XMP + 3-Pyridinealdehyde-NADH (SABIO-RK)

Homo sapiens: IMP dehydrogenase (EC 1.1.1.205).
  - H2O + IMP + 3-Pyridinealdehyde-NAD+ => 3-Pyridinealdehyde-NADH + XMP + H+; rate law Sequential; recombinant; pH 8, 25 °C; Km(3-Pyridinealdehyde-NAD+) 0.00027 ± 5.5e-05 M, kcat 0.48 ± 0.05 s^-1, Km(IMP) 4.1e-05 ± 1e-05 M, Vmax/Km(3-Pyridinealdehyde-NAD+) 1800 ± 200 M^-1 s^-1, Vmax/Km(IMP) 1.2e+04 ± 2000 M^-1 s^-1
Tritrichomonas foetus: IMP dehydrogenase (EC 1.1.1.205), IMPDH (P50097). Source: Kinetic mechanism of Tritrichomonas foetus inosine 5'-monophosphate dehydrogenase (PMID 10029522).
  - IMP + H2O + 3-Pyridinealdehyde-NAD+ => H+ + XMP + 3-Pyridinealdehyde-NADH; recombinant; pH 8, 25 °C; kcat 2.4 s^-1, concentration(IMP) 0.0001 M